Organism: Pseudomonas aeruginosa PAO1
Location: Unknown
General function: sulfur compound metabolic process, transport

## Gene Ontology
Component: membrane
Process: sulfur compound metabolic process; transport

Protein: conserved hypothetical protein (PA2599)